Reaction: 1-O-octadecyl-sn-glycero-3-phosphocholine (MNXM1106897) + (5Z,8Z,11Z,14Z)-eicosatetraenoate (MNXM1107770) + H(+) (MNXM1) = 1-O-octadecyl-2-(5Z,8Z,11Z,14Z)-eicosatetraenoyl-sn-glycero-3-phosphocholine (MNXM739569) + H2O (WATER)
Mass and charge balanced.
Compounds:
- 1-O-octadecyl-sn-glycero-3-phosphocholine (MNXM1106897; chebi:75216), C26H56NO6P, charge 0, SMILES CCCCCCCCCCCCCCCCCCOC[C@@H](O)COP(=O)([O-])OCC[N+](C)(C)C
- (5Z,8Z,11Z,14Z)-eicosatetraenoate (MNXM1107770; chebi:32395), C20H31O2, charge -1, SMILES CCCCC/C=C\C/C=C\C/C=C\C/C=C\CCCC(=O)[O-]
- H(+) (MNXM1; mnx:PROTON), H, charge 1, SMILES [H+]
- 1-O-octadecyl-2-(5Z,8Z,11Z,14Z)-eicosatetraenoyl-sn-glycero-3-phosphocholine (MNXM739569; chebi:75245), C46H86NO7P, charge 0, SMILES CCCCC/C=C\C/C=C\C/C=C\C/C=C\CCCC(=O)O[C@H](COCCCCCCCCCCCCCCCCCC)COP(=O)([O-])OCC[N+](C)(C)C
- H2O (WATER; mnx:WATER), H2O, charge 0, SMILES [H]O[H]

The same reaction in each source database:
- MetaCyc: PC ae (18:0/20:4) + H2O => 1-O-octadecanoyl-sn-glycero-3-phosphocholine + arachidonate + H+

Names: phospholipase A2
EC numbers: 3.1.1.4 (phospholipase A2)
Source identifiers: MetaCyc RXN-23568
MetaNetX MNXR200128
